Pathway: S-adenosylmethioninamine biosynthesis
Organism: Xanthomonas oryzae pv. oryzae (strain PXO99A)

Class: Amine and polyamine biosynthesis

Sub-pathway: S-adenosylmethioninamine from S-adenosyl-L-methionine
Step 1 of 1: S-adenosylmethionine decarboxylase proenzyme, gene speD (PXO_04007), UniProt B2SL06, EC 4.1.1.50
  S-adenosyl-L-methionine + H(+) = S-adenosyl 3-(methylsulfanyl)propylamine + CO2 [RHEA:15981]
  Cofactors: pyruvate
  Function: Catalyzes the decarboxylation of S-adenosylmethionine to S-adenosylmethioninamine (dcAdoMet), the propylamine donor required for the synthesis of the polyamines spermine and spermidine from the diamine putrescine.
  Evidence for the pathway: by sequence model
